Possible Homo sapiens genes, matched automatically to the figure's text: TRPM5, TRPM4, REST

Caption: Membrane potential can be differentially and dynamically regulated through K+ channel activity and TRPM4/TRPM5 monovalent cation channel activityTop panel: In resting cells, membrane potential is set at a highly negative potential through the activity of voltage–operated K+ channels. The negative membrane potential is generated through the outward movement of positively charged K+ ions, leaving unpaired intracellular negative charges (not shown). TRPM4/TRPM5 channels are thought to be closed in resting cells.Middle panel: When a cell stimulus leads to activation of the store-operated Ca2+entry (SOCE) pathway, opening of highly Ca2+-selective CRAC channels allows Ca2+ to pass across the plasma membrae. The current carried by CRAC channels is very small, and thus the entering positively charged Ca2+ ions have little direct influence on the membrane potential. However, the rise in cytosolic Ca2+ resulting from CRAC channel opening may influence the gating of both Ca2+-activated K+ channels and TRPM4/TRPM5 channels.Bottom left panel: In cells expressing significant numbers of Ca2+-activated K+ channels, their activation serves to maintain a highly negative membrane potential. Thus, the cell maintains a strong sustained driving force for Ca2+ entry and a large magnitude sustained Ca2+ signal results.Bottom right panel: In cells expressing significant numbers of TRPM4/TRPM5 monovalent cation channels, their activation allows Na+ entry, thus providing cytosolic positive ions to neutralize the unpaired internal charges. This diminishes the negative membrane potential, thereby attenuating the driving force for Ca2+ entry, and resulting in a reduced magnitude Ca2+ signal.Beyond Ca2+-dependent activation of K+ and TRPM4/TRPM5 channels, the activity of these channels is variously accessible to receptor mediated stimuli, metabolic mediators, and environmental influences that modulate their gating properties, providing multiple mechanisms through which dynamic regulation of membrane potential could influence B-cell Ca2+signaling.
Paper: Calcium signalling and cell-fate choice in B cells. Andrew M. Scharenberg, et al. Nat Rev Immunol. ;7(10):778-789. PMC2743935, F5
Pathway figure: Calcium signalling and cell-fate choice in B cells
